A biochemical reaction

Equation
5-Amino-5-(4-hydroxybenzyl)-6-(D-ribitylimino)-5,6-dihydrouracil + S-Adenosyl-L-methionine <=> 7,8-Didemethyl-8-hydroxy-5-deazariboflavin + Ammonia + L-Methionine + 5'-Deoxyadenosine

Compounds
- Ammonia (C00014, NH3)
- S-Adenosyl-L-methionine (C00019, C15H22N6O5S)
- L-Methionine (C00073, C5H11NO2S)
- 5'-Deoxyadenosine (C05198, C10H13N5O3)
- 7,8-Didemethyl-8-hydroxy-5-deazariboflavin (C19154, C16H17N3O7)
- 5-Amino-5-(4-hydroxybenzyl)-6-(D-ribitylimino)-5,6-dihydrouracil (C21971, C16H22N4O7)

Substrate-product pairs
- 7,8-Didemethyl-8-hydroxy-5-deazariboflavin / 5-Amino-5-(4-hydroxybenzyl)-6-(D-ribitylimino)-5,6-dihydrouracil (RC03533)

Pathways
- Methane metabolism (map00680)
- Metabolic pathways (map01100)
- Microbial metabolism in diverse environments (map01120)
- Biosynthesis of cofactors (map01240)

Modules
- F420 biosynthesis, archaea (M00378)

The reaction described above: 5-amino-5-(4-hydroxybenzyl)-6-(D-ribitylimino)-5,6-dihydrouracil ammonia-lyase (7,8-didemethyl-8-hydroxy-5-deazariboflavin-forming)
KEGG reaction R12162

Enzymes
- 7,8-didemethyl-8-hydroxy-5-deazariboflavin synthase (EC 4.3.1.32)

Orthologs
- FO synthase (fbiC, K11779)
- 7,8-didemethyl-8-hydroxy-5-deazariboflavin synthase (cofG, K11780)

Cross-references
- RHEA: 55207
